MNXR203014: reaction in the MetaNetX namespace

Reaction: L-alpha-aminoacyl-L-arginine (MNXM1561360) [side 1] = L-alpha-aminoacyl-L-arginine (MNXM1561360) [side 2]
Mass and charge balanced. Transport between compartments.

The same reaction in each source database:
- Rhea 79367: L-alpha-aminoacyl-L-arginine(out) = L-alpha-aminoacyl-L-arginine(in)
